# RhiR regulon

Organism: Rhizobium leguminosarum bv. viciae 3841
Source: RegPrecise 3
Regulator type: Transcription factor
Size: 7 genes in 2 operons
Method: comparative genomics reconstruction; positions are relative to the first gene's start codon

Regulated operons:
Operon rhiL
  Sites: CTATGAAAATATTTTCATTA at -164 (score 6.5); TAATGAAAATGTTTTCATGG at -24 (score 6.5)
  rhiL (pRL120685): Putatuve rhamnogalacturonides ABC transporter, substrate-binding protein
Operon rhiX-rhiN-pgl-rhiK-rhiG-rhiF
  Sites: CCATGAAAACATTTTCATTA at -180 (score 6.5); TAATGAAAATATTTTCATAG at -40 (score 6.5)
  rhiX (pRL120686): hypothetical protein
  rhiN (pRL120687): Rhamnogalacturonyl hydrolase (EC 3.2.1.172)
  pgl (pRL120688): Polygalacturonase (EC 3.2.1.15)
  rhiK (pRL120689): Putatuve rhamnogalacturonides ABC transporter, ATP-binding protein
  rhiG (pRL120690): Putatuve rhamnogalacturonides ABC transporter, permease component 2
  rhiF (pRL120691): Putatuve rhamnogalacturonides ABC transporter, permease component 1

Biological process: Rhamnogalacturonides utilization
Effector: Rhamogalacturonate oligosaccharides
Regulator family: LacI
Regulator locus tag: pRL120694
Regulog: RhiR - Rhizobiales
